A compound

[Properties]
* Formula: C10H7NO5
* Exact mass: 221.0324
* Mol weight: 221.17

[Reactions]
* 3,4-Dihydro-2-methylene-3-oxo-2H-1,4-benzoxazine-5-carboxylate <=> this compound (R11363, EC 1.14.-.-)
* this compound <=> 3,4-Dihydro-7-methoxy-2-methylene-3-oxo-2H-1,4-benzoxazine-5-carboxylic acid (R11364, EC 2.1.1.-)

[Pathways]
* Biosynthesis of enediyne antibiotics (map01059)
* Metabolic pathways (map01100)
* Biosynthesis of secondary metabolites (map01110)

[Modules]
* C-1027 benzoxazolinate moiety biosynthesis, chorismate => benzoxazolinyl-CoA (M00826)

Name of this compound: 3,4-Dihydro-7-hydroxy-2-methylene-3-oxo-2H-1,4-benzoxazine-5-carboxylate
KEGG compound C21307

[Cross-references]
* PubChem: 319902555
* ChEBI: 189753
